Caption: The cotranslational protein targeting pathway: (1) The SRP binds a signal sequence (dark blue) as it emerges from a ribosome to form the RNC–SRP complex; (2) the RNC–SRP complex docks with the ER membrane by binding to a cognate SRP receptor (SR, consisting of α and β subunits); (3) subsequently, the RNC is transferred from SR–SRP to translocon Sec61, resulting in the intercalation of the signal sequence into the translocon pore and its opening; (4) the nascent chain is translocated through the pore, and the SRP disengages from the SR; (5) concomitantly with translocation, the signal peptidase (SPase) and oligosaccharyltransferase (OST) enzyme complexes are recruited to the translocon to cleave the SP and add N-linked glycans to the nascent chain, respectively. The termination of the protein synthesis releases the nascent chain from the ribosome; the translocation is completed; and the protein folds in the ER lumen (adapted from [] with permission).
Paper: Increasing the Efficiency of the Accumulation of Recombinant Proteins in Plant Cells: The Role of Transport Signal Peptides. Sergey M. Rozov, et al. Plants (Basel). 2022 Oct;11(19):2561. PMC9572730, F1
Pathway figure: Increasing the Efficiency of the Accumulation of Recombinant Proteins in Plant Cells: The Role of Transport Signal Peptides
